EC 3.1.2.23, 4-hydroxybenzoyl-CoA thioesterase (SABIO-RK enzyme)
Other names: 4-hydroxybenzoyl-CoA hydrolase
Class: Hydrolases > Acting on ester bonds > Thiolester hydrolases

Reactions measured:
- H2O + 4-Hydroxybenzoyl-CoA <-> Coenzyme A + 4-Hydroxybenzoate
- H2O + Benzoyl-CoA <-> Coenzyme A + Benzoate
- H2O + 2,5-Dihydroxybenzoyl-CoA <-> Coenzyme A + 2,5-Dihydroxybenzoate
- H2O + Acetyl-CoA <-> Coenzyme A + Acetate
- H2O + Propanoyl-CoA <-> Coenzyme A + Propanoate
- H2O + Butanoyl-CoA <-> Coenzyme A + Butanoate
- H2O + Crotonoyl-CoA <-> Coenzyme A + 2-Butenoate
- H2O + Octanoyl-CoA <-> Coenzyme A + Octanoate
- H2O + 3-Hydroxybenzoyl-CoA <-> Coenzyme A + 3-Hydroxybenzoate
- H2O + 4-Chlorobenzoyl-CoA <-> Coenzyme A + 4-Chlorobenzoate
- H2O + 4-Methoxybenzoyl-CoA <-> Coenzyme A + 4-Methoxybenzoate
- H2O + Phenylacetyl-CoA <-> Coenzyme A + Phenylacetic acid
- H2O + 3-Hydroxyphenylacetyl-CoA <-> Coenzyme A + 3-Hydroxyphenylacetate
- H2O + Hexanoyl-CoA <-> Coenzyme A + Hexanoate
- H2O + 4-Hydroxybenzoyl-pantetheine <-> 4-Hydroxybenzoate + Pantetheine
- H2O + 4-Hydroxybenzoyl-(3'-dephospho)-CoA <-> 4-Hydroxybenzoate + 3'-Dephospho-CoA
- H2O + 4-Methylbenzoyl-CoA <-> Coenzyme A + Toluate
- H2O + 4-Fluorobenzoyl-CoA <-> Coenzyme A + 4-Fluorobenzoate
- H2O + 4-Trifluoromethylbenzoyl-CoA <-> Coenzyme A + 4-Trifluoromethylbenzoic acid